multiple organisms: enzymatic reactions outside pathways, no EC number (part 2 of 5)

Source: MetaCyc

Reactions (part 2 of 5):
- bromoacetate + glutathione => H+ + S-(acet-2-yl)-glutathione + bromide (RXN0-6549)
   enzyme: bromoacetate dehalogenase [Escherichia coli], encoded by gstB (b0838); located in cytosol
- 4α-formyl-5α-cholest-7-en-3β-ol + 2 ferrocytochrome b5 + oxygen + H+ => 4α-carboxy-5α-cholest-7-en-3β-ol + 2 ferricytochrome b5 + H2O (RXN-21164)
   enzyme: enzyme [Solanum lycopersicum], encoded by SMO4 (K4C357); located in endoplasmic reticulum membrane
   enzyme: enzyme [Nicotiana benthamiana], encoded by SMO4 (Q5J954)
- an [HPr protein]-Nπ-phospho-L-histidine + dihydroxyacetone => an [HPr]-L-histidine + glycerone phosphate (RXN0-7169)
   enzyme: PEP-dependent dihydroxyacetone kinase, phosphoryl donor subunit DhaM [Escherichia coli], encoded by dhaM (b1198); located in cytosol, membrane
   enzyme: PEP-dependent dihydroxyacetone kinase, ADP-binding subunit DhaL [Escherichia coli], encoded by dhaL (b1199); located in cytosol
   enzyme: PEP-dependent dihydroxyacetone kinase, dihydroxyacetone-binding subunit DhaK [Escherichia coli], encoded by dhaK (b1200); located in cytosol
- 4α-formyl,4β,14α-dimethyl-9β,19-cyclo-5α-ergost-24(24^1)-en-3β-ol + 2 ferrocytochrome b5 + oxygen + H+ => 4α-carboxy-4β,14α-dimethyl-9β,19-cyclo-5α-ergost-24(24^1)-en-3β-ol + 2 ferricytochrome b5 + H2O (EC 1.14.13; RXN-11927)
   enzyme: Methylsterol monooxygenase 1-3 [Arabidopsis thaliana], encoded by SMO1-3 (At4g22755)
   enzyme: Methylsterol monooxygenase 1-2 [Arabidopsis thaliana], encoded by SMO1-2 (At4g22756)
   enzyme: Methylsterol monooxygenase 1-1 [Arabidopsis thaliana], encoded by SMO1-1 (At4g12110)
- an electron-transfer quinol + 2 oxidized ferredoxin [iron-sulfur] cluster <=> an electron-transfer quinone + 2 reduced ferredoxin [iron-sulfur] cluster + 2 H+ (RXN-18578)
   enzyme: quinol--ferredoxin oxidoreductase, gene not recorded (protein SirD quinol--ferredoxin oxidoreductase)
- 3,4'-dihydroxyechinenone + oxygen + a reduced unknown electron carrier => 3,4',4'-trihydroxyechinenone + H2O + an oxidized unknown electron carrier (RXN-18971)
   enzyme: enzyme [Xanthophyllomyces dendrorhous], encoded by crtS (Q3HR17)
- 2-chloro-4-fluoromuconate + H+ <=> 2-chloro-4-fluoromuconolactone (RXN-10123)
   enzyme: 2-chloro-4-fluoromuconate cycloisomerase, encoded by clcB2 (Q8G9L1); cofactors: Mn2+
- a [protein]-S-hydroxy-L-cysteine <=> a [protein]-L-cysteine (RXN-20019)
   enzyme: protein sulfenic acid reductase [Escherichia coli], encoded by dsbG (b0604); located in periplasm (sensu Gram-negative Bacteria)
- an apo-[carbon monoxide dehydrogenase] + Ni2+ => a holo-[carbon monoxide dehydrogenase] (RXN-12291)
   enzyme: nickel insertion [Rhodospirillum rubrum], encoded by cooC (P31897)
- a uridylylated PII protein + H2O => a PII protein + UMP (RXN-16381)
   enzyme: PII-UMP deuridylylation [Escherichia coli], encoded by glnD (b0167); cofactors: Mg2+, Mn2+; activated by L-glutamine
- a signal peptide + H2O => a peptide (RXN-18678)
   enzyme: signal peptide peptidase [Escherichia coli], encoded by rseP (b0176); located in inner membrane (sensu Gram-negative Bacteria)
- phosphoenolpyruvate + a [PTS enzyme I]-L-histidine => pyruvate + a [PTS enzyme I]-Nπ-phospho-L-histidine (RXN-17354)
   enzyme: Phosphoenolpyruvate-protein phosphotransferase [Escherichia coli], encoded by ptsI (b2416); located in cytosol
- cyclic ADP-ribose + H2O <=> ADP-D-ribose + H+ (RXN-13873)
   enzyme: cyclic ADP-ribose hydrolase [Homo sapiens], encoded by CD38 (P28907); inhibited by ATP
- a [protein]-L-histidine + 3-phospho-D-glyceroyl phosphate <=> a [protein]-Nπ-phospho-L-histidine + 3-phospho-D-glycerate + H+ (RXN-17274)
   enzyme: Bisphosphoglycerate mutase [Homo sapiens], encoded by BPGM (P07738)
   enzyme: Phosphoglycerate mutase 1 [Homo sapiens], encoded by PGAM1 (CDABP0006); located in cytosol
   enzyme: Phosphoglycerate mutase 2 [Homo sapiens], encoded by PGAM2 (P15259)
- ATP + stearate + H+ => diphosphate + (stearoyl)adenylate (RXN-17325)
   enzyme: Long-chain-fatty-acid--AMP ligase FadD23 [Mycobacterium tuberculosis], encoded by fadD23 (Rv3826)
- an unstable RecA filament-DNA complex => a stabilized RecA filament-DNA complex (RXN0-2606)
   enzyme: RecA filament-DNA complex stabilisation [Escherichia coli], encoded by recF (b3700) + recR (b0472) + recO (b2565); located in cytosol
- biotin + ATP + H+ => biotinyl-5'-adenylate + diphosphate (EC 6.3.4.15; RXN0-7192)
   enzyme: biotin-ATP ligase [Escherichia coli], encoded by birA (b3973); cofactors: Mg2+; activated by ATP; located in cytosol
- UDP-N-acetylmuramoyl-L-alanyl-γ-D-glutamyl-meso-2,6-diaminopimeloyl-D-alanine + H2O => D-alanine + UDP-N-acetyl-α-D-muramoyl-L-alanyl-γ-D-glutamyl-meso-2,6-diaminopimelate (RXN0-2061)
   enzyme: L,D-carboxypeptidase [Escherichia coli], encoded by ldcA (b1192); inhibited by nocardicin A (competitive); located in cytosol
- CDP-glycerol + 2 H2O => cytidine + phosphate + sn-glycerol 3-phosphate + 2 H+ (RXN-18241)
   enzyme: CDP-glycerol hydrolase [Escherichia coli], encoded by ushA (b0480); located in periplasm (sensu Gram-negative Bacteria)
- a [protein]-Nπ-phospho-L-histidine + 2/3-phospho-D-glycerate <=> a [protein]-L-histidine + 2,3-diphospho-D-glycerate (RXN-15512)
   enzyme: Probable 2,3-bisphosphoglycerate-independent phosphoglycerate mutase [Thermotoga maritima], encoded by apgM (TM_1774)
   enzyme: Bisphosphoglycerate mutase [Homo sapiens], encoded by BPGM (P07738)
   enzyme: Phosphoglycerate mutase 1 [Homo sapiens], encoded by PGAM1 (CDABP0006); located in cytosol
   enzyme: Phosphoglycerate mutase 2 [Homo sapiens], encoded by PGAM2 (P15259)
   enzyme: Phosphoglycerate mutase 1 [Saccharomyces cerevisiae], encoded by GPM1 (YKL152C)
   enzyme: 2,3-bisphosphoglycerate-dependent phosphoglycerate mutase [Escherichia coli], encoded by gpmA (b0755); located in cytosol
- O-succinyl-L-homoserine => succinate + (2Z)-2-aminobut-2-enoate + H+ (RXN-15147)
   enzyme: Cystathionine gamma-synthase [Escherichia coli], encoded by metB (b3939); located in cytosol
- 4α-formyl-4β-methyl-5α-cholesta-8,24-dien-3β-ol + 2 ferrocytochrome b5 + oxygen + H+ => 4α-carboxy-4β-methyl-5α-cholesta-8,24-dien-3β-ol + 2 ferricytochrome b5 + H2O (EC 1.14.13.72; RXN66-312)
   enzyme: 4α-formyl-4β-methyl-5α-cholesta-8,24-dien-3β-ol 4-hydroxylase [Homo sapiens], encoded by MSMO1 (Q15800); located in endoplasmic reticulum membrane, plasma membrane (sensu Animalia)
   enzyme: 4α-formyl-4β-methyl-5α-cholesta-8,24-dien-3β-ol 4-hydroxylase [Saccharomyces cerevisiae], encoded by ERG25 (YGR060W)
- S-adenosyl-L-methionine + an N,N-dimethylornithine lipid => an N,N,N-trimethylornithine lipid + S-adenosyl-L-homocysteine + H+ (RXN-18676)
   enzyme: Ornithine lipid N-methyltransferase [Singulisphaera acidiphila], encoded by olsG (Sinac_1600)
- 4α-formyl-5α-cholesta-8-en-3β-ol + oxygen + 2 ferrocytochrome b5 + H+ => 4α-carboxy-5α-cholesta-8-en-3β-ol + H2O + 2 ferricytochrome b5 (EC 1.14.13.72; RXN66-22)
   enzyme: 4α-formyl-5α-cholesta-8-en-3β-ol 4-hydroxylase [Homo sapiens], encoded by MSMO1 (Q15800); located in endoplasmic reticulum membrane, plasma membrane (sensu Animalia)
- a [protein]-L-histidine + 2,3-diphospho-D-glycerate <=> a [protein]-Nπ-phospho-L-histidine + 2/3-phospho-D-glycerate (RXN-15509)
   enzyme: Probable 2,3-bisphosphoglycerate-independent phosphoglycerate mutase [Thermotoga maritima], encoded by apgM (TM_1774)
   enzyme: Bisphosphoglycerate mutase [Homo sapiens], encoded by BPGM (P07738)
   enzyme: Phosphoglycerate mutase 1 [Homo sapiens], encoded by PGAM1 (CDABP0006); located in cytosol
   enzyme: Phosphoglycerate mutase 2 [Homo sapiens], encoded by PGAM2 (P15259)
   enzyme: Phosphoglycerate mutase 1 [Saccharomyces cerevisiae], encoded by GPM1 (YKL152C)
   enzyme: 2,3-bisphosphoglycerate-dependent phosphoglycerate mutase [Escherichia coli], encoded by gpmA (b0755); located in cytosol
- ginsenoside Rb3 + H2O => ginsenoside C-Mx1 + D-glucopyranose (RXN-14613)
   enzyme: ginsenoside Rb3 3-O-glucosidase [Terrabacter ginsenosidimutans], encoded by bgpA (D2KAT1); inhibited by Hg2+
- D-gluconate + NAD+ <=> 5-dehydro-D-gluconate + NADH + H+ (RXN0-7101)
   enzyme: 5-keto-D-gluconate 5-reductase [Escherichia coli], encoded by idnO (b4266); located in cytosol
   enzyme: D-gluconate 5-dehydrogenase [Escherichia coli], encoded by kduD (b2842); located in cytosol
- 24,25-dihydrolanosterol + oxygen + a reduced [NADPH-hemoprotein reductase] => 4,4-dimethyl-14α-hydroxymethyl-5α-cholesta-8-en-3β-ol + H2O + an oxidized [NADPH-hemoprotein reductase] (EC 1.14.13.70; RXN66-11)
   enzyme: 24,25-dihydrolanosterol 14-hydroxylase [Homo sapiens], encoded by CYP51A1 (Q16850); located in endoplasmic reticulum
- ginsenoside Re + H2O <=> ginsenoside Rg1 + L-rhamnopyranose (RXN-14583)
   enzyme: ginsenoside Re 6-O-rhamnosidase, gene not recorded (protein ginsenosidase type IV); activated by Mg2+; inhibited by Cu2+, Fe2+
- a [histone H4] N6-methyl-L-lysine-20 + 2-oxoglutarate + oxygen => a [histone H4]-L-lysine-20 + formaldehyde + succinate + CO2 (RXN-20639)
   enzyme: [histone H4]-N6-methyl-L-lysine-20 demethylase [Homo sapiens], encoded by KDM7B (Q9UPP1); cofactors: Fe2+; located in nuclear membrane, nucleolus, nucleus
- 2-(α-hydroxyethyl)thiamine diphosphate + a [pyruvate dehydrogenase E2 protein] N6-lipoyl-L-lysine => a [pyruvate dehydrogenase E2 protein] N6-S-acetyldihydrolipoyl-L-lysine + thiamine diphosphate (RXN-12508)
   enzyme: 2-(α-hydroxyethyl)-TPP:[dihydrolipoyllysine-residue acetyltransferase]-lipoyllysine acetyltransferase [Escherichia coli], encoded by aceE (b0114); located in cytosol
   enzyme: 2-(α-hydroxyethyl)-TPP:[dihydrolipoyllysine-residue acetyltransferase]-lipoyllysine acetyltransferase [Synechococcus elongatus], encoded by pdhA (Q31LU5), pdhB (Q31RZ4)
   enzyme: 2-(α-hydroxyethyl)-TPP:[dihydrolipoyllysine-residue acetyltransferase]-lipoyllysine acetyltransferase [Ascaris suum], encoded by PDHB (P26269), PDHA1 (P26267)
   enzyme: 2-(α-hydroxyethyl)-TPP:[dihydrolipoyllysine-residue acetyltransferase]-lipoyllysine acetyltransferase [Homo sapiens], encoded by PDHB (P11177), PDHA1 (P08559); located in mitochondrion
   enzyme: 2-(α-hydroxyethyl)-TPP:[dihydrolipoyllysine-residue acetyltransferase]-lipoyllysine acetyltransferase [Mycoplasma pneumoniae], encoded by pdhA (MPN_393), pdhB (MPN_392)
- 2-oxepin-2(3H)-ylideneacetyl-CoA + NADP+ + 2 H2O => 3-oxo-5,6-didehydrosuberyl-CoA + NADPH + 2 H+ (EC 1.17.1; RXN0-6511)
   enzyme: Bifunctional protein PaaZ [Escherichia coli], encoded by paaZ (b1387)
- a [histone H3] N6,N6,N6-trimethyl-L-lysine-9 + 2-oxoglutarate + oxygen => a [histone H3] N6,N6-dimethyl-L-lysine-9 + formaldehyde + succinate + CO2 (RXN-20623)
   enzyme: Lysine-specific demethylase 4A [Homo sapiens], encoded by KDM4A (O75164); located in cytosol, cytoplasm, nucleus, nucleolus
   enzyme: Lysine-specific demethylase 4B [Homo sapiens], encoded by KDM4B (O94953); located in nucleus
   enzyme: Lysine-specific demethylase 4C [Homo sapiens], encoded by KDM4C (Q9H3R0); located in nucleus, nuclear lumen
   enzyme: Lysine-specific demethylase 4D [Homo sapiens], encoded by KDM4D (Q6B0I6); located in nucleus
   enzyme: Lysine-specific demethylase 4E [Homo sapiens], encoded by KDM4E (B2RXH2); located in nucleus
- 3-hydroxy-5-phosphooxypentane-2,4-dione + H2O <=> 3,4,4-trihydroxy-5-phosphooxypentan-2-one (RXN0-6720)
   enzyme: Autoinducer-2 degrading protein [Escherichia coli], encoded by lsrG (b1518); located in cytosol
- S-adenosyl-L-methionine + a [histone H3]-L-lysine-36 => S-adenosyl-L-homocysteine + a [histone H3] N6-methyl-L-lysine-36 + H+ (RXN-20601)
   enzyme: N-lysine methyltransferase SMYD2 [Homo sapiens], encoded by KMT3C (Q9NRG4); located in cytosol, cytoplasm, nucleus
   enzyme: Histone-lysine N-methyltransferase, H3 lysine-36 specific [Homo sapiens], encoded by KMT3B (Q96L73); located in nucleus
   enzyme: Histone-lysine N-methyltransferase NSD3 [Homo sapiens], encoded by NSD3 (DC28); located in nucleus
   enzyme: Histone-lysine N-methyltransferase NSD2 [Homo sapiens], encoded by NSD2 (O96028); located in cytoplasm, nucleus
   enzyme: Histone-lysine N-methyltransferase SETMAR [Homo sapiens], encoded by SETMAR (Q53H47); located in nucleolus, nucleus
- (3β,9β)-4α-demethyl-4α-formyl-9,19-cyclolanost-3-ol + oxygen + 2 ferrocytochrome b5 + H+ => (3β,9β)-4α-demethyl-4α-carboxy-9,19-cyclolanost-3-ol + H2O + 2 ferricytochrome b5 (RXN-21161)
   enzyme: enzyme [Nicotiana benthamiana], encoded by SMO3
   enzyme: enzyme [Solanum lycopersicum], encoded by SMO3 (K4AZ72)
- UDP-α-D-glucose + NADPH + H+ => UDP-β-L-rhamnose + NADP+ + H2O (RXN-5482)
   enzyme: Trifunctional UDP-glucose 4,6-dehydratase/UDP-4-keto-6-deoxy-D-glucose 3,5-epimerase/UDP-4-keto-L-rhamnose-reductase RHM1 [Arabidopsis thaliana], encoded by RHM1 (At1g78570)
   enzyme: Trifunctional UDP-glucose 4,6-dehydratase/UDP-4-keto-6-deoxy-D-glucose 3,5-epimerase/UDP-4-keto-L-rhamnose-reductase RHM2 [Arabidopsis thaliana], encoded by RHM2 (At1g53500)
   enzyme: Trifunctional UDP-glucose 4,6-dehydratase/UDP-4-keto-6-deoxy-D-glucose 3,5-epimerase/UDP-4-keto-L-rhamnose-reductase RHM3 [Arabidopsis thaliana], encoded by RHM3 (At3g14790)
- oxygen + cholesterol => cholest-4-en-3-one + hydrogen peroxide (EC 1.1.3.6; CHOLESTEROL-OXIDASE-RXN)
   enzyme: cholesterol oxidase [Rhodococcus equi], encoded by choB (P22637); cofactors: FAD
   enzyme: cholesterol oxidase [Mycobacterium tuberculosis], encoded by choD (Rv3409c)
- 3 2,3-dihydroxybenzoate + 2 L-threonine + norspermidine <=> vibriobactin + 7 H2O (RXN-10988)
   enzyme: vibriobactin synthase [Vibrio cholerae], encoded by vibE (VC_0772) + vibD (Q9RCF2)
   enzyme: enzyme [Vibrio cholerae], encoded by vibB, vibF
- iron(III)-[N-(2,3-dihydroxybenzoyl)-L-serine trimer] complex + H2O + H+ => iron(III)-[(2,3-dihydroxybenzoylserine)2] complex + N-(2,3-dihydroxybenzoyl)-L-serine (RXN-20023)
   enzyme: Iron(III) enterobactin esterase [Escherichia coli], encoded by fes (b0585); located in cytosol
   enzyme: Iron(III) enterobactin esterase [Pseudomonas aeruginosa], encoded by pfeE (PA2689); located in periplasm (sensu Gram-negative Bacteria)
- 2-hydroxyethyldisulfide + 2 glutathione => 2 2-mercaptoethanol + glutathione disulfide (RXN0-6256)
   enzyme: 2-hydroxyethyldisulfide reductase [Escherichia coli], encoded by yghU (b2989), yfcG (b2302); located in cytosol
- L-cysteine => L-cysteine [out] (RXN0-1924)
   enzyme: export of L-cysteine [Escherichia coli], encoded by eamB (b2578)
   enzyme: cysteine exporter [Escherichia coli], encoded by eamA (b1533)
- 4'-hydroxyadonixanthin + oxygen + a reduced unknown electron carrier => 4',4'-dihydroxyadonixanthin + H2O + an oxidized unknown electron carrier (RXN-18968)
   enzyme: enzyme [Nostoc punctiforme], encoded by crtW148 (B2IZ40)
   enzyme: Zeaxanthin 4-ketolase [Chlamydomonas reinhardtii], encoded by BKT (CHLREDRAFT_185186)
- 5-phospho-α-D-ribose 1-diphosphate + H2O => α-D-ribose 1,5-bisphosphate + phosphate + H+ (RXN-10969)
   enzyme: 5-phosphoribosyl 1-pyrophosphate pyrophosphatase [Homo sapiens], encoded by NUDT3 (O95989), NUDT4 (HDCMB47P)
   enzyme: 5-phosphoribosyl 1-pyrophosphate pyrophosphatase [Homo sapiens], encoded by NUDT11 (Q96G61), NUDT10 (Q8NFP7); located in cytosol
- methanol + coenzyme M <=> methyl-CoM + H2O (MTAMBARKMULTI-RXN)
   enzyme: methanol-CoM methyltransferase [Methanosarcina barkeri], encoded by mtaC (Mbar_A0740) + mtaB (Mbar_A0741) + mtaA (Mbar_A1054)
- ATP + D-galactopyranose [out] + H2O => ADP + phosphate + D-galactopyranose + H+ (EC 3.6.3.17; ABC-18-RXN)
   enzyme: transport of β-D-galactose [Escherichia coli], encoded by mglA (b2149) + mglC (b2148) + mglB (b2150)
- H+ [out] + L-methionine <=> H+ + L-methionine [out] (RXN0-7050)
   enzyme: methionine exporter [Escherichia coli], encoded by leuE (b1798)
   enzyme: L-methionine:H+ antiport [Escherichia coli], encoded by yjeH (b4141)
- isofucosterol => Δ24-25-sitosterol (RXN-4221)
   enzyme: isofucosterol isomerase [Arabidopsis thaliana], encoded by DWF1 (At3g19820); located in endoplasmic reticulum
- S-arsorososulfanethiol-[arsenate reductase] + 2 H2O => an [arsenate reductase]-L-cysteine + arsenite + H+ (RXN-21027)
   enzyme: enzyme [Chlamydomonas reinhardtii], encoded by Cre07.g352550.t1.1, Cre01.g024850.t1.2 (A8HQ36)
   enzyme: Glutathione S-transferase omega-1 [Homo sapiens], encoded by GSTO1 (P78417)
   enzyme: Arsenical-resistance protein 2 [Saccharomyces cerevisiae], encoded by ACR2 (YPR200C)
- oxalosuccinate + H+ <=> 2-oxoglutarate + CO2 (EC 4.1.1; RXN-8642)
   enzyme: oxalosuccinate decarboxylase [Homo sapiens], encoded by IDH2 (P48735), IDH1 (O75874)
   enzyme: NADP-dependent isocitrate dehydrogenase [Saccharomyces cerevisiae], encoded by IDP2 (YLR174W)
- H+ [out] + melibionate [out] <=> H+ + melibionate (RXN-17755)
   enzyme: melibionate:H+ symporter [Escherichia coli], encoded by lacY (b0343), melB (b4120)
- aminopentol + pyruvate <=> (3S,5R,10R,12S,14S,15R,16R)-3,5,10,14,15-pentahydroxy-12,16-dimethylicosan-2-one + L-alanine (RXN-12266)
   enzyme: aminopentol aminotransferase [Sphingopyxis macrogoltabida], encoded by fumI (D2D3B2)
- an electron-transfer quinone [out] + betaine aldehyde hydrate => an electron-transfer quinol [out] + H+ + glycine betaine (RXN0-7231)
   enzyme: betaine aldehyde dehydrogenase [Escherichia coli], encoded by betA (b0311); located in cytosol, inner membrane (sensu Gram-negative Bacteria)
- xanthine [out] + H+ [out] <=> xanthine + H+ (RXN-5076)
   enzyme: xanthine:H+ symporter XanQ [Escherichia coli], encoded by xanQ (b2882)
   enzyme: xanthine:H+ symporter [Escherichia coli], encoded by uacT (b2888), rutG (b1006)
   enzyme: xanthine:H+ symporter XanP [Escherichia coli], encoded by xanP (b3654)
- S-adenosyl-L-methionine + an N terminal N,N-dimethyl-(A/S)PK-[protein] => S-adenosyl-L-homocysteine + an N terminal N,N,N-trimethyl-(A/S)PK-[protein] + H+ (RXN-13224)
   enzyme: N-terminal Xaa-Pro-Lys N-methyltransferase 1 [Homo sapiens], encoded by NTMT1 (AD-003)
- an electron-transfer quinone [out] + (S)-2-hydroxybutanoate => an electron-transfer quinol [out] + 2-oxobutanoate (RXN0-7227)
   enzyme: (S)-2-hydroxybutanoate dehydrogenase [Escherichia coli], encoded by lldD (b3605); located in inner membrane (sensu Gram-negative Bacteria)
- dUTP + H2O => dUDP + phosphate + H+ (RXN-14219)
   enzyme: Putative 8-oxo-dGTP diphosphatase YtkD [Bacillus subtilis], encoded by ytkD (BSU30630)
- (2S)-hydroxy-all-trans-β-carotene + oxygen + NADH + H+ => (2S,2'S)-dihydroxy-all-trans-β-carotene + NAD+ + H2O (RXN-20331)
   enzyme: enzyme [Sphingomonas elodea], encoded by crtG (G5CN54)
- a hydroxyacyl-CoA + 3 malonyl-CoA + 2 H+ => a hydroxylated tetraketide α-pyrone + 3 CO2 + 4 coenzyme A (RXN-12183)
   enzyme: tetraketide α-pyrone synthase [Arabidopsis thaliana], encoded by PKSB (At4g34850), PKSA (At1g02050)
- maltohexaose + maltose => maltoheptaose + D-glucopyranose (MALTODEG-RXN)
   enzyme: amylomaltase [Escherichia coli], encoded by malQ (b3416); inhibited by D-glucopyranose; located in cytosol
   enzyme: maltohexaose 4-alpha-glucanotransferase, gene not recorded (protein disproportionating enzyme)
   enzyme: enzyme [Arabidopsis thaliana], encoded by DPE2; located in cytosol
- precolibactin 1491 => precolibactin 16a + 2 N-myristoyl-D-asparagine + 2 H2O + 2 H+ (RXN-21103)
   enzyme: enzyme [Escherichia coli IHE3034], encoded by clbP (Q0P7K6); located in inner membrane (sensu Gram-negative Bacteria)
- 2 chloride [out] + H+ <=> 2 chloride + H+ [out] (RXN0-2501)
   enzyme: chloride:H+ antiporter ClcA [Escherichia coli], encoded by clcA (b0155); inhibited by 4,4'-diisothiocyanostilbene-2,2'-disulfonate, fluoride
- H+ + 3-hydroxypropanoate + ATP + coenzyme A + NADPH => propanoyl-CoA + AMP + diphosphate + H2O + NADP+ (RXN-8968)
   enzyme: propionyl-CoA synthase, gene not recorded (protein propionyl-CoA synthase subunit); activated by K+ (allosteric)
   enzyme: propionyl-coA synthase [Chloroflexus aurantiacus], encoded by pcs (Q8VRG6)
- 2,2-dichloroacetate + H2O => glyoxylate + 2 chloride + 2 H+ (RXN-19609)
   enzyme: Maleylacetoacetate isomerase [Homo sapiens], encoded by GSTZ1 (O43708); located in cytoplasm
- trithionate + a reduced unknown electron carrier <=> thiosulfate + an oxidized unknown electron carrier + sulfite + H+ (R186-RXN)
   enzyme: thiosulfate-forming enzyme, gene not recorded
- ginsenoside C-O + H2O => ginsenoside C-Y + D-glucopyranose (RXN-14609)
   enzyme: ginsenoside C-O 3-O-glucosidase [Terrabacter ginsenosidimutans], encoded by bgpA (D2KAT1); inhibited by Hg2+
   enzyme: ginsenoside C-O 3-glucosydase, gene not recorded (protein ginsenosidase type II monomer)
- a [glutathione-S-transferase]-L-cysteine + glutathione + an oxidized unknown electron carrier => a [glutathione-S-transferase]-(glutathion-S-yl)-L-cysteine + a reduced unknown electron carrier (RXN-20697)
   enzyme: Peroxiredoxin-6 [Homo sapiens], encoded by PRDX6 (P30041); located in cytoplasm, cytosol, lysosome, nucleus
- 3-deoxy-D-arabino-heptulopyranuronate 7-phosphate => 3-dehydroquinate + phosphate (RXN-20674)
   enzyme: enzyme [Bacillus subtilis], encoded by aroB; located in cytosol
   enzyme: Pentafunctional AROM polypeptide [Saccharomyces cerevisiae], encoded by ARO1 (YDR127W); located in cytosol
   enzyme: 3-dehydroquinate synthase [Escherichia coli], encoded by aroB (b3389); located in cytosol
- meso-diaminopimelate + NADP+ <=> (S)-2,3,4,5-tetrahydrodipicolinate + ammonium + NADPH + 2 H+ (RXN-14246)
   enzyme: Meso-diaminopimelate D-dehydrogenase [Lysinibacillus sphaericus], encoded by dapdh (Q9KWR0)
   enzyme: Meso-diaminopimelate D-dehydrogenase [Corynebacterium glutamicum], encoded by ddh (Cgl2617)
- 30-hydroxylanosterol + 2 reduced ferredoxin [iron-sulfur] cluster + oxygen + 2 H+ => 30-oxolanosterol + 2 oxidized ferredoxin [iron-sulfur] cluster + 2 H2O (RXN-20128)
   enzyme: enzyme [Methylococcus capsulatus], encoded by cyp51 (Q603T8)
- 8-oxo-dGTP + 2 H2O => 8-oxo-dGMP + 2 phosphate + 2 H+ (RXN-14205)
   enzyme: 8-oxo-dGTP phosphohydrolase [Bacillus subtilis], encoded by ytkD (BSU30630); cofactors: Mg2+
- a 5'-deoxyribose-5-phosphate-[DNA] => a 5'-phospho-[DNA] + 4-hydroxy-2-pentenal-5-phosphate + H+ (RXN-21279)
   enzyme: Formamidopyrimidine-DNA glycosylase [Escherichia coli], encoded by mutM (b3635); located in cytosol
- H+ + (3E,5R)-5-carboxy-2-oxohept-3-enedioate <=> (2Z,4Z)-2-hydroxyhepta-2,4-dienedioate + CO2 (EC 4.1.1.68; CARBOXY-OXOHEPT-ENEDIOATE-DECARBOXY-RXN)
   enzyme: 4-hydroxyphenylacetate degradation bifunctional isomerase/decarboxylase [Escherichia coli], encoded by hpaG (Q46978)
- a 3β-hydroxy-4,4-dimethylsteroid + oxygen + NADH + H+ => a 3β-hydroxy-4β-hydroxymethyl-4α-methylsteroid + H2O + NAD+ (RXN-20106)
   enzyme: 4beta-methylsterol monooxygenase [Methylococcus capsulatus], encoded by sdmA (MCA1016)
- 5'-(5'-diphosphoadenosine)-ribonucleotide-[tRNAHis] + GTP => 5'-triphospho-guanosine-ribonucleotide-[tRNAHis] + AMP + H+ (RXN-12504)
   enzyme: tRNAHis guanylyltransferase [Saccharomyces cerevisiae], encoded by THG1 (YGR024C); cofactors: Mg2+
- S-adenosyl-L-methionine + a [histone H3] N6,N6-dimethyl-L-lysine-79 => S-adenosyl-L-homocysteine + a [histone H3] N6,N6,N6-trimethyl-L-lysine-79 + H+ (RXN-20614)
   enzyme: Histone-lysine N-methyltransferase, H3 lysine-79 specific [Homo sapiens], encoded by KMT4 (Q8TEK3); located in nuclear lumen, nucleus
- hydrogen ethanimidoylphosphonate + H2O + H+ => hydrogen acetylphosphonate + ammonium (RXN-21174)
   enzyme: enzyme [Streptomyces luridus], encoded by dhpH (D7PC20)
- an mRNA + H2O => an RNase product with a 3' phosphate + an RNase product with a 5' OH (RXN0-4701)
   enzyme: ribosome-dependent mRNA interferase [Escherichia coli], encoded by yoeB (b4539); activated by ribosome
- L-arginine [out] <=> L-arginine (RXN66-448)
   enzyme: Sodium independent arginine transport [Homo sapiens], encoded by SLC3A2 (P08195) + SLC7A5 (Q01650)
   enzyme: sodium independent arginine plasma membrane transport [Homo sapiens], encoded by SLC3A2 (P08195) + SLC7A6 (Q92536)
   enzyme: L-arginine exporter [Escherichia coli], encoded by argO (b2923)
- an adenosine-5'-diphospho-5'-[DNA] + a [DNA]-3'-hydroxyl => DNAn + AMP + H+ (RXN-17919)
   enzyme: enzyme [Methanothermobacter thermautotrophicus], encoded by MthRnl (O27289)
   enzyme: DNA ligase [Escherichia coli], encoded by ligA (b2411); located in cytosol
   enzyme: DNA ligase B [Escherichia coli], encoded by ligB (b3647); located in cytosol
- UDP-4-dehydro-6-deoxy-α-D-glucose + NADPH + H+ => UDP-β-L-rhamnose + NADP+ (RXN-5481)
   enzyme: UDP-L-rhamnose synthase [Arabidopsis thaliana], encoded by UER1 (At1g63000)
   enzyme: UDP-L-rhamnose synthase [Magnaporthe oryzae], encoded by JF740057 (PoMZ_10221); inhibited by UTP, NADP+, UDP-D-xylose
   enzyme: Trifunctional UDP-glucose 4,6-dehydratase/UDP-4-keto-6-deoxy-D-glucose 3,5-epimerase/UDP-4-keto-L-rhamnose-reductase RHM1 [Arabidopsis thaliana], encoded by RHM1 (At1g78570)
   enzyme: Trifunctional UDP-glucose 4,6-dehydratase/UDP-4-keto-6-deoxy-D-glucose 3,5-epimerase/UDP-4-keto-L-rhamnose-reductase RHM2 [Arabidopsis thaliana], encoded by RHM2 (At1g53500)
   enzyme: Trifunctional UDP-glucose 4,6-dehydratase/UDP-4-keto-6-deoxy-D-glucose 3,5-epimerase/UDP-4-keto-L-rhamnose-reductase RHM3 [Arabidopsis thaliana], encoded by RHM3 (At3g14790)
- 4α-formyl-stigmasta-7,24(24^1)-dien-3β-ol + 2 ferrocytochrome b5 + oxygen + H+ => 4α-carboxy-stigmasta-7,24(24^1)-dien-3β-ol + 2 ferricytochrome b5 + H2O (EC 1.14.13; RXN-11937)
   enzyme: Methylsterol monooxygenase 2-1 [Arabidopsis thaliana], encoded by SMO2-1 (At2g29390)
   enzyme: Methylsterol monooxygenase 2-2 [Arabidopsis thaliana], encoded by SMO2-2 (At1g07420)
- O-acetyl-L-serine => O-acetyl-L-serine [out] (RXN0-1923)
   enzyme: O-acetyl-L-serine exporter [Escherichia coli], encoded by eamA (b1533)
   enzyme: export of O-acetyl-L-serine [Escherichia coli], encoded by eamB (b2578)
- 4'-hydroxyechinenone + oxygen + a reduced unknown electron carrier => 4',4'-dihydroxyechinenone + H2O + an oxidized unknown electron carrier (RXN-18965)
   enzyme: enzyme [Nostoc punctiforme], encoded by crtW38, crtW148 (B2IZ40)
   enzyme: Zeaxanthin 4-ketolase [Chlamydomonas reinhardtii], encoded by BKT (CHLREDRAFT_185186)
   enzyme: enzyme [Xanthophyllomyces dendrorhous], encoded by crtS (Q3HR17)
   enzyme: Beta-carotene ketolase [Haematococcus pluvialis], encoded by bkt2 (Q39982)
   enzyme: enzyme [Haematococcus pluvialis], encoded by bkt1 (O23973)
- a 3'-hydroxy flavanone + a reduced [NADPH-hemoprotein reductase] + oxygen => a 3',5'-dihydroxy isoflavanone + an oxidized [NADPH-hemoprotein reductase] + H2O (EC 1.14.13.88; RXN-8671)
   enzyme: flavonoid 3',5'-hydroxylase [Petunia x hybrida], encoded by CYP75A1 (P48418), CYP75A3 (P48419)
   enzyme: flavonoid 3',5'-hydroxylase, gene not recorded
